Kinetic measurements of one enzymatic reaction
Escherichia coli: polyphosphate kinase (EC 2.7.4.1), ppk (P0A7B1). Source: Polyphosphate kinase as a nucleoside diphosphate kinase in Escherichia coli and Pseudomonas aeruginosa (PMID 9012801).
  forward direction; 37 °C; kcat/Km(GDP) 140 M^-1 s^-1, concentration(Polyphosphate) 0.0001 M, concentration(GDP) 0.001 M, concentration(unknown compound) 0.0029 mg/ml, kcat 0.08833 s^-1, Km(GDP) 0.00063 M

Reaction: GDP + Polyphosphate <-> GTP + Polyphosphate (SABIO-RK)